Ortholog: HtrA serine peptidase 1
KEGG ortholog K08784
Symbol: HTRA1, PRSS11
EC: 3.4.21.-

[Diseases]
- Cerebral autosomal dominant arteriopathy with subcortical infarcts and leucoencephalopathy (CADASIL) (H00536)
- Age-related macular degeneration (H00821)
- Cerebral autosomal recessive arteriopathy with subcortical infarcts and leukoencephalopathy (H01757)

[Functional classification]
- KEGG Orthology (KO) > Brite Hierarchies > Protein families: metabolism > Peptidases and inhibitors
- KEGG Orthology (KO) > Brite Hierarchies > Protein families: genetic information processing > Chaperones and folding catalysts
- Peptidases and inhibitors > Serine peptidases > Family S1: chymotrypsin family
- Chaperones and folding catalysts > Other chaperones and cochaperones > DegP / HtrA

[Genes in model organisms]
- Homo sapiens (human): HTRA1
- Mus musculus (house mouse): Htra1
- Rattus norvegicus (rat): Htra1
- Danio rerio (zebrafish): htra4, htra1a, htra1b

[References]
- Oka C et al. HtrA1 serine protease inhibits signaling mediated by Tgfbeta family proteins. Development 131:1041-53 (2004) doi:10.1242/dev.00999
- Campioni M et al. The serine protease HtrA1 specifically interacts and degrades the tuberous sclerosis complex 2 protein. Mol Cancer Res 8:1248-60 (2010) doi:10.1158/1541-7786.MCR-09-0473
